A KEGG ortholog group

Pathways:
* Two-component system (map02020)

Modules:
* Anoxygenic photosystem II (M00597)

Functional classification:
* KEGG Orthology (KO) > Brite Hierarchies > Protein families: metabolism > Photosynthesis proteins
* Photosynthesis proteins > Anoxygenic photosystem > Purple bacteria - Photosystem II related [OT] > RC-LH1 complex

The ortholog described above: photosynthetic reaction center M subunit
KEGG ortholog K08929
Symbol: pufM
